Pathway figure: Schematic shows two possible signaling pathways that can be triggered by nerve growth factor (NGF) binding
Paper: Mechanisms controlling neurite outgrowth in a pheochromocytoma cell line: The role of TRPC channels. Sanjay Kumar, et al. J Cell Physiol. ;227(4):1408-1419. PMC4035231, F11

Caption: The schematic shows two possible signaling pathways that can be triggered by nerve growth factor (NGF) binding. (1) The first pathway includes the Tyrosine Kinase Isoform A (TrkA). TrkA stimulation leads to the activation of Phospholipase Cγ (PLCγ) which cleaves Phosphatidylinositol 4,5-bisphosphate (PIP2) to inositol 1,4,5-triphosphate (IP3) and diacylglycerol (not shown). IP3 binds and activates the IP3-receptor (IP3-R) on the endoplasmic reticulum (an intracellular calcium store) allowing Ca+2 release. Released Ca+2 activates Calmodulin (not shown), which in turn stimulates Calcineurin (Caln). Caln dephosphorylates the Nuclear Factor of Activated T-Cells (NFAT) promoting its translocation into the nucleus where NFAT activates gene expression. In addition, TrkA stimulation results in the phosphorylation of Extracellular Signal-Regulated Kinases 1 and 2 (Erk1/2). Phosphorylated Erk1/2 translocate into the nucleus where they phosphorylate the transcription factors: ELK1 and c-Myc. The phosphorylated transcription factors then promote gene expression. In our experiments a TrkA receptor inhibitor GW441756 (GW), did not affect the expression of TRPC1 and TRPC6 channels, suggesting that the channel’s expression is independent of this pathway. (2) The second pathway involves the neurotrophin receptor, p75NTR. p75NTR activates the inhibitor of nuclear factor kappa-B kinase subunit beta (IKK2). IKK2 phosphorylates the inhibitor of the nuclear factor kappa-B (IκB). The phosphorylation of IκB promotes its dissociation from the NF-κB dimer. The phosphorylated IκB is ubiquitinated whereas the nuclear factor kappa-B (NF-κB) translocates into the nucleus and up-regulates gene expression. We demonstrated that BMS-345541 and IMD-0354, two different IKK2 inhibitors, prevented the NGF-induced up-regulation of TRPC1 and TRPC6 expression. Contrary, the constitutive active mutant of IKK2, IKK2Ca, up-regulated the expression of TRPC1 and TRPC6, which supports the hypothesis that TRPC1 and TRPC6 expression is regulated via the p75NTR-IKK2pathway but not the TrkA pathway. (3) The up-regulation of TRPC1 positively regulates neurite outgrowth, whereas TRPC6 up-regulation negatively regulates neurite outgrowth which is in agreement with previous reports indicating the role of TRPC6 in synaptogenesis ().
